Text mining of the figure suggests these Homo sapiens genes: NLRP3, STS, PYCARD, TNF, IL1A, IL1B, IL6, NFKB1, IL18

Caption: The connection between ROS and chronic inflammation: A Cuproptosis leads to mitochondrial oxidative stress, increase in the degree of ROS, activation of NLRP3 inflammasome and caspase-1, and subsequent IL-12 processing and maturation of IL-18. B The presence of a bidirectional interaction between cuproptosis and inflammation exists. Prolonged inflammation, which is usually characterized by the existence of myeloid cells is linked to the release of ROS and pro-inflammatory mediators. This will then contribute to cuproptosis, further increase ROS generation, and eventually increase inflammatory reactions. In turn, cuproptosis also can be caused by established chronic inflammation when the overproduction of ROS compounds the oxidative injury and regulates the NF-kaB signaling pathway to release inflammatory factors to maintain the chronic inflammatory phenotype
Paper: Cuproptosis in inflammation and cancer: molecular mechanisms and therapeutic targets. Jingwen Liu, et al. Mol Cancer. 2026;25(NA). PMC13141643, F4
Pathway figure: Connection between ROS and chronic inflammation: A Cuproptosis leads to mitochondrial oxidative stress, increase in the degree of ROS, activation of NLRP3 inflammasome and caspase-1, and subsequent IL-12 processing and maturation of IL-18
